Pathway figure: In young muscle, abundant serum IGF-I can stimulate protein synthesis by activating Akt/mTOR/p70S6K pathway
Paper: Sarcopenia and Age-Related Endocrine Function. Kunihiro Sakuma, et al. Int J Endocrinol. 2012;2012:127362. PMC3368374, Figure 1
Text mining of the figure suggests these Homo sapiens genes: JAK2, SMAD2, SMAD3, TSC2, RHEB, MTOR, IGF1, GGH

Caption: (a) In young muscle, abundant serum IGF-I can stimulate protein synthesis by activating Akt/mTOR/p70S6K pathway. Akt blocks the nuclear translocation of FOXO to inhibit the expression of Atrogin-1 and MuRF and the consequent protein degradation. Abundant serum GH, which is induced by ghrelin, activates JAK2-STAT5 signaling to promote muscle-specific gene transcription necessary to hypertrophy. In young muscle, testosterone and estrogen bind these intramuscular receptors (androgen receptor and estrogen receptor (α and β)), and activate mTOR and Akt, respectively. Lower serum amount of myostatin and TNF-α failed to activate signaling candidates (Smad 2/3, NF-κB, etc.) enhancing protein degradation. (b) In sarcopenic muscle, myostatin signals through the activin receptor IIB (ActRIIB), ALK4/5 heterodimer seems to activate Smad2/3 and blocking of MyoD transactivation in an autoregulatory feedback loop. Abundant activated Smad2/3 inhibit protein synthesis probably due to blocking the functional role of Akt. The increased blood TNF-α elevates the protein degradation through IKK/NF-κB signaling and enhance an apoptosis. Lower serum amount of IGF-I, GH, and anabolic hormones (testosterone and estrogen) failed to activate signaling candidates (Akt, mTOR, STAT5, etc.) enhancing protein synthesis. The impaired regulation of FOXO by Akt results in abundant expression of Atrogin-1 and MuRF and the consequent protein degradation in sarcopenic muscle.
